Dmc1 (MGI:MGI:105393)
Organism: Mus musculus
Type: Gene Ontology causal activity model

Annotated activities:
- Dmc1 acts causally upstream of or within homologous chromosome pairing at meiosis (occurs in spermatocyte) [mutant phenotype: PMID 17696610]
- Dmc1 acts causally upstream of or within oogenesis [genetic interaction: PMID 15928951]
- Dmc1 acts causally upstream of or within spermatid development (occurs in spermatocyte) [mutant phenotype: PMID 17696610]
- Dmc1 acts causally upstream of or within gamete generation [mutant phenotype: PMID 12855593]
- Dmc1 acts causally upstream of or within ovarian follicle development [mutant phenotype: PMID 15640358]
- Dmc1 acts causally upstream of or within male meiosis I (occurs in spermatocyte) [mutant phenotype: PMID 17696610]
- Dmc1 acts causally upstream of or within spermatogenesis [genetic interaction: PMID 15928951]
- Dmc1 acts causally upstream of or within oocyte maturation (results in maturation of oocyte) [mutant phenotype: PMID 17696610]
Other statements:
- Dmc1 (located in chromosome, telomeric region (part of embryonic stem cell)) [direct assay: PMID 20336070]
- Dmc1 (located in condensed nuclear chromosome (part of oocyte)) [direct assay: PMID 22164254]
- Dmc1 (located in condensed nuclear chromosome (part of spermatocyte)) [direct assay: PMID 22530760]
- Dmc1 (located in condensed nuclear chromosome) [direct assay: PMID 27760146]
- Dmc1 (located in lateral element) [direct assay: PMID 30718482]
- Dmc1 (located in nucleus) [direct assay: PMID 22190708]